A biochemical reaction

Equation:
m7G(5')pppR-mRNA + H2O <=> N7-Methylguanosine 5'-diphosphate + 5'-Phospho-[mRNA]

Compounds:
* H2O (C00001, H2O)
* m7G(5')pppR-mRNA (C02339, C21H34N5O23P4R(R1)(C5H8O6PR)n)
* N7-Methylguanosine 5'-diphosphate (C20183, C11H18N5O11P2)
* 5'-Phospho-[mRNA] (C20863, C10H18O13P2R(R1)(C5H8O6PR)n)

Substrate-product pairs:
* m7G(5')pppR-mRNA / N7-Methylguanosine 5'-diphosphate (RC00002)
* m7G(5')pppR-mRNA / 5'-Phospho-[mRNA] (RC00002)

This reaction is 5'-(N7-methylguanosine 5'-triphospho)-[mRNA] N7-methylguanosine-5'-diphosphate phosphohydrolase.
KEGG reaction R10815

Enzymes:
* 5'-(N7-methylguanosine 5'-triphospho)-[mRNA] hydrolase (EC 3.6.1.62)

Orthologs:
* mRNA-decapping enzyme subunit 2 (DCP2, K12613): human DCP2; budding yeast DCP2; Arabidopsis DCP2
* U8 snoRNA-decapping enzyme (NUDT16, K16855): human NUDT16

Cross-references:
* RHEA: 37374
